MNXR114476: reaction in the MetaNetX namespace

Reaction: methylamine + 4-oxo-4-(pyridin-3-yl)butanoate = pseudooxynicotine + H2O
Not balanced or not checked.
Compounds:
- methylamine (MNXM255; chebi:59338), CH6N, charge 1, SMILES [H]C([H])([H])[N+]([H])([H])[H]
- 4-oxo-4-(pyridin-3-yl)butanoate (MNXM97045; chebi:66942), C9H8NO3, charge -1, SMILES O=C([O-])CCC(=O)C1=CN=CC=C1
- pseudooxynicotine (MNXM97093; chebi:66878), C10H15N2O, charge 1, SMILES C[NH2+]CCCC(=O)C1=CN=CC=C1
- H2O (WATER; mnx:WATER), H2O, charge 0, SMILES [H]O[H]

The same reaction in each source database:
- KEGG R11178: Pseudooxynicotine + H2O <=> 3-Succinoylpyridine + Methylamine
